# CTDSPL2
Organism: Homo sapiens
Identifier: Q05D32
Protein name: CTD small phosphatase-like protein 2

Regulation collected from pathway and interaction resources:
- AR (Androgen receptor) regulates transcription of CTDSPL2 [HTRIdb; PMID 20610535]
- E2F4 (Transcription factor E2F4) regulates transcription of CTDSPL2 [ENCODE-proximal, HTRIdb, PAZAR, ReMap, DoRothEA confidence B; PMID 17531812]
- FOXP3 (Forkhead box protein P3) regulates transcription of CTDSPL2 [HTRIdb; PMID 20554955]
- TP53 (Cellular tumor antigen p53) induces transcription of CTDSPL2 [HTRI, HTRIdb, DoRothEA confidence D; PMID 16980608]

Intercellular roles and location: intracellular